Organism: Homo sapiens

Regulation collected from pathway and interaction resources:
CREB1 (Cyclic AMP-responsive element-binding protein 1) activates [this gene product] [SPIKE; PMID 20864035]
Binding partners, no direction known: TTC23 [HINT, HuRI; PMID 33961781]; TTC23L [HINT, IntAct, Lit-BM-17; PMID 33961781, 24722188, 26186194]

Intercellular roles and location: intracellular

Target: IQCE
Identifier: Q6IPM2
Protein name: IQ domain-containing protein E